Organism: Homo sapiens
Source: HumanCellMap, localization

Members (35):
1. AGFG1, AGFG2, ANKS1A, AP1B1, AP1M1, AP2A1, AP2A2, AP2S1, BMP2K, CCDC91, CLTCL1, DAB2, DENND1A, EPN1, EPS15, EPS15L1, GAK, GGA2, GGA3, HIP1, ITSN1, ITSN2, PAAT, PIK3C2A, PTPN23, RALGAPA1, REPS1, SMAP1, SMAP2, STON2, SYNJ1, SYNRG, WNK1, WNK2, WNK3

Category: clathrin coat